MSTN (Homo sapiens): relations recorded in Comparative Toxicogenomics Database

MSTN is affected by 17beta-estradiol [PMID 21177794, 31614463]; Arsenic [PMID 24675094]; O-methyleugenol [PMID 32234424]; S-(1,2-dichlorovinyl)-L-cysteine [PMID 35811015]; benzo[a]pyrene [PMID 27901495, 32234424]; cobalt dichloride [PMID 20884321]; sodium arsenite [PMID 34032870]; trichostatin A [PMID 24935251, 28542535]; valproic acid [PMID 25979313]; vorinostat [PMID 27188386].